Text mining of the figure suggests these Homo sapiens genes: GAS5, CTNNB1, PTEN
Text mining of the figure suggests these Mus musculus genes: Gas5, Ctnnb1, Pten

Caption: lncRNA GAS5/miR-21/PTEN regulated HPMCs EMT via Wnt/β-catenin pathway.
Paper: LncRNA GAS5 Competitively Combined With miR-21 Regulates PTEN and Influences EMT of Peritoneal Mesothelial Cells via Wnt/β-Catenin Signaling Pathway. Yi Fan, et al. Front Physiol. 2021;12:654951. PMC8435904, F5
Pathway figure: LncRNA GAS5 Competitively Combined With miR-21 Regulates PTEN and Influences EMT of Peritoneal Mesothelial Cells via Wnt/Beta-Catenin Signaling Pathway
